RHEA:56260: N(4)-{beta-D-GlcNAc-(1->2)-[beta-D-GlcNAc-(1->4)]-alpha-D-Man-(1->3)-[beta-D-GlcNAc-(1->2)-[beta-D-GlcNAc-(1->6)]-alpha-D-Man-(1->6)]-beta-D-Man-(1->4)-beta-D-GlcNAc-(1->4)-beta-D-GlcNAc}-L-asparaginyl-[protein] + 4 UDP-alpha-D-galactose = N(4)-{beta-D-Gal-(1->4)-beta-D-GlcNAc-(1->2)-[beta-D-Gal-(1->4)-beta-D-GlcNAc-(1->4)]-alpha-D-Man-(1->3)-[beta-D-Gal-(1->4)-beta-D-GlcNAc-(1->2)-[beta-D-Gal-(1->4)-beta-D-GlcNAc-(1->6)]-alpha-D-Man-(1->6)]-beta-D-Man-(1->4)-beta-D-GlcNAc-(1->4)-beta-D-GlcNAc}-L-asparaginyl-[protein] + 4 UDP + 4 H(+)

Left side:
- N(4)-{beta-D-GlcNAc-(1->2)-[beta-D-GlcNAc-(1->4)]-alpha-D-Man-(1->3)-[beta-D-GlcNAc-(1->2)-[beta-D-GlcNAc-(1->6)]-alpha-D-Man-(1->6)]-beta-D-Man-(1->4)-beta-D-GlcNAc-(1->4)-beta-D-GlcNAc}-L-asparaginyl-[protein]: GENERIC:14377; reactive part N(4)-{beta-D-GlcNAc-(1->2)-[beta-D-GlcNAc-(1->4)]-alpha-D-Man-(1->3)-[beta-D-GlcNAc-(1->2)-[beta-D-GlcNAc-(1->6)]-alpha-D-Man-(1->6)]-beta-D-Man-(1->4)-beta-D-GlcNAc-(1->4)-beta-D-GlcNAc}-L-Asn residue (CHEBI:139510)
- 4 x UDP-alpha-D-galactose [UDP-α-D-galactose(2−)]: CHEBI:66914; formula C15H22N2O17P2, charge -2; SMILES O=c1ccn([C@@H]2O[C@H](COP(=O)([O-])OP(=O)([O-])O[C@H]3O[C@H](CO)[C@H](O)[C@H](O)[C@H]3O)[C@@H](O)[C@H]2O)c(=O)[nH]1
Right side:
- N(4)-{beta-D-Gal-(1->4)-beta-D-GlcNAc-(1->2)-[beta-D-Gal-(1->4)-beta-D-GlcNAc-(1->4)]-alpha-D-Man-(1->3)-[beta-D-Gal-(1->4)-beta-D-GlcNAc-(1->2)-[beta-D-Gal-(1->4)-beta-D-GlcNAc-(1->6)]-alpha-D-Man-(1->6)]-beta-D-Man-(1->4)-beta-D-GlcNAc-(1->4)-beta-D-GlcNAc}-L-asparaginyl-[protein]: GENERIC:14443; reactive part N(4)-{beta-D-Gal-(1->4)-beta-D-GlcNAc-(1->2)-[beta-D-Gal-(1->4)-beta-D-GlcNAc-(1->4)]-alpha-D-Man-(1->3)-[beta-D-Gal-(1->4)-beta-D-GlcNAc-(1->2)-[beta-D-Gal-(1->4)-beta-D-GlcNAc-(1->6)]-alpha-D-Man-(1->6)]-beta-D-Man-(1->4)-beta-D-GlcNAc-(1->4)-beta-D-GlcNAc}-L-asparagine residue (CHEBI:140170)
- 4 x UDP [UDP(3−)]: CHEBI:58223; formula C9H11N2O12P2, charge -3; SMILES O=c1ccn([C@@H]2O[C@H](COP(=O)([O-])OP(=O)([O-])[O-])[C@@H](O)[C@H]2O)c(=O)[nH]1
- 4 x H(+) [hydron]: CHEBI:15378; formula H, charge 1; SMILES [H+]
Reaction SMILES (left to right): *N[C@@H](CC(=O)N[C@@H]1O[C@H](CO)[C@@H](O[C@@H]2O[C@H](CO)[C@@H](O[C@@H]3O[C@H](CO[C@H]4O[C@H](CO[C@]5([H])O[C@H](CO)[C@@H](O)[C@H](O)[C@H]5NC(C)=O)[C@@H](O)[C@H](O)[C@@H]4O[C@@H]4O[C@H](CO)[C@@H](O)[C@H](O)[C@H]4NC(C)=O)[C@@H](O)[C@H](O[C@H]4O[C@H](CO)[C@@H](O[C@@H]5O[C@H](CO)[C@@H](O)[C@H](O)[C@H]5NC(C)=O)[C@H](O)[C@@H]4O[C@@H]4O[C@H](CO)[C@@H](O)[C@H](O)[C@H]4NC(C)=O)[C@@H]3O)[C@H](O)[C@H]2NC(C)=O)[C@H](O)[C@H]1NC(C)=O)C(*)=O.O=C1C=CN([C@@H]2O[C@H](COP(=O)([O-])OP(=O)([O-])O[C@H]3O[C@H](CO)[C@H](O)[C@H](O)[C@H]3O)[C@@H](O)[C@H]2O)C(=O)N1.O=C1C=CN([C@@H]2O[C@H](COP(=O)([O-])OP(=O)([O-])O[C@H]3O[C@H](CO)[C@H](O)[C@H](O)[C@H]3O)[C@@H](O)[C@H]2O)C(=O)N1.O=C1C=CN([C@@H]2O[C@H](COP(=O)([O-])OP(=O)([O-])O[C@H]3O[C@H](CO)[C@H](O)[C@H](O)[C@H]3O)[C@@H](O)[C@H]2O)C(=O)N1.O=C1C=CN([C@@H]2O[C@H](COP(=O)([O-])OP(=O)([O-])O[C@H]3O[C@H](CO)[C@H](O)[C@H](O)[C@H]3O)[C@@H](O)[C@H]2O)C(=O)N1>>*N[C@@H](CC(=O)N[C@@H]1O[C@H](CO)[C@@H](O[C@@H]2O[C@H](CO)[C@@H](O[C@@H]3O[C@H](CO[C@H]4O[C@H](CO[C@]5([H])O[C@H](CO)[C@@H](O[C@@H]6O[C@H](CO)[C@H](O)[C@H](O)[C@H]6O)[C@H](O)[C@H]5NC(C)=O)[C@@H](O)[C@H](O)[C@@H]4O[C@@H]4O[C@H](CO)[C@@H](O[C@@H]5O[C@H](CO)[C@H](O)[C@H](O)[C@H]5O)[C@H](O)[C@H]4NC(C)=O)[C@@H](O)[C@H](O[C@H]4O[C@H](CO)[C@@H](O[C@@H]5O[C@H](CO)[C@@H](O[C@@H]6O[C@H](CO)[C@H](O)[C@H](O)[C@H]6O)[C@H](O)[C@H]5NC(C)=O)[C@H](O)[C@@H]4O[C@@H]4O[C@H](CO)[C@@H](O[C@@H]5O[C@H](CO)[C@H](O)[C@H](O)[C@H]5O)[C@H](O)[C@H]4NC(C)=O)[C@@H]3O)[C@H](O)[C@H]2NC(C)=O)[C@H](O)[C@H]1NC(C)=O)C(*)=O.O=C1C=CN([C@@H]2O[C@H](COP(=O)([O-])OP(=O)([O-])[O-])[C@@H](O)[C@H]2O)C(=O)N1.O=C1C=CN([C@@H]2O[C@H](COP(=O)([O-])OP(=O)([O-])[O-])[C@@H](O)[C@H]2O)C(=O)N1.O=C1C=CN([C@@H]2O[C@H](COP(=O)([O-])OP(=O)([O-])[O-])[C@@H](O)[C@H]2O)C(=O)N1.O=C1C=CN([C@@H]2O[C@H](COP(=O)([O-])OP(=O)([O-])[O-])[C@@H](O)[C@H]2O)C(=O)N1.[H+].[H+].[H+].[H+]
Status: approved, chemically balanced.
Gene Ontology function: GO:0003831 beta-N-acetylglucosaminylglycopeptide beta-1,4-galactosyltransferase activity
Cross-references: MetaCyc RXN-19001
Specific form of: an N-acetyl-beta-D-glucosaminyl derivative + UDP-alpha-D-galactose = a beta-D-galactosyl-(1->4)-N-acetyl-beta-D-glucosaminyl derivative + UDP + H(+) (RHEA:22932)

Literature: PMID:6816588, PMID:3932335, PMID:6784450
